EC 2.1.3.6: putrescine carbamoyltransferase (BRENDA)
Reaction: Carbamoyl phosphate + putrescine = phosphate + N-Carbamoylputrescine
Class: Transferases > Transferring one-carbon groups > Carboxy- and carbamoyltransferases
Synonyms: anabolic putrescine carbamoyltransferase, aPTC, catabolic putrescine carbamoyltransferase, cPTC, Lmo0036, PTC, PTCase, putrescine carbamoyltransferase, putrescine synthase, putrescine transcarbamylase
BRENDA pathways: urea cycle
KEGG pathways: Biosynthesis of secondary metabolites
MetaCyc pathways: L-arginine biosynthesis I (via L-ornithine); L-arginine biosynthesis II (acetyl cycle); L-arginine biosynthesis IV (archaea); L-arginine degradation XIII (reductive Stickland reaction); L-arginine degradation XIV (oxidative Stickland reaction); L-citrulline biosynthesis; L-citrulline degradation; urea cycle

Protein in Enterococcus faecalis: studied in [Roon 1972, Stalon 1983, Wargnies 1979, Shi 2015]; strain SD10, gene ef0732 [Llacer 2007]; ptcA (Q837U7) [Polo 2012]; ptcA (Q837U7) (gene agcB) [Shi 2012]
Natural substrates and products in Enterococcus faecalis: carbamoyl phosphate + putrescine <=> phosphate + N-carbamoylputrescine (product: phosphorolysis of N-carbamoylputrescine is possibly the physological role of the enzyme) [Roon 1972]; carbamoyl phosphate + L-ornithine -> phosphate + N-carbamoyl-L-ornithine (low activity, reaction of EC 2.1.3.3) [Llacer 2007]; carbamoyl phosphate + putrescine -> phosphate + N-carbamoyl-putrescine [Llacer 2007]; the enzyme catalyzes the second of three steps of ATP synthesis from agmatine [Llacer 2007]; carbamoyl phosphate + putrescine <=> phosphate + N-carbamoylputrescine [Polo 2012]; carbamoyl phosphate + putrescine -> phosphate + N-carbamoylputrescine [Shi 2012]
Substrates and products in Enterococcus faecalis: arsenate + N-carbamoylputrescine => ? (carbamoyl arsenate as intermediate is not formed) [Roon 1972]; carbamoyl phosphate + putrescine <=> phosphate + N-carbamoylputrescine [Roon 1972]; arsenate + N-carbamoylputrescine -> ? [Stalon 1983]; carbamoyl phosphate + 1,3-diaminopropane -> phosphate + N1-carbamoyl-1,3-diaminopropane [Stalon 1983, Wargnies 1979]; carbamoyl phosphate + 1,6-diaminohexane -> phosphate + N1-carbamoyl-1,6-diaminohexane [Stalon 1983, Wargnies 1979]; carbamoyl phosphate + cadaverine -> phosphate + N-carbamoylcadaverine [Stalon 1983, Wargnies 1979]; carbamoyl phosphate + ornithine -> phosphate + citrulline [Stalon 1983]; carbamoyl phosphate + putrescine -> phosphate + N-carbamoylputrescine [Stalon 1983, Llacer 2007]; carbamoyl phosphate + spermidine -> phosphate + N-carbamoylspermidine [Stalon 1983, Wargnies 1979]; carbamoyl phosphate + spermine -> phosphate + N-carbamoylspermine [Stalon 1983, Wargnies 1979]; carbamoyl phosphate + cadaverine -> phosphate + N-carbamoylcadaverine (only weak activity with cadaverine a substrate) [Llacer 2007]; carbamoyl phosphate + ornithine -> phosphate + N-carbamoylornithine (only weak activity with ornithine as a substrate) [Llacer 2007]; in addition to using putrescine, the enzyme can utilize L-ornithine as a poor substrate, see EC 2.1.3.3. Differences between the respective 230 and SMG loops of PTC and OTC appear to account for the differential preference of these enzymes for putrescine and ornithine, active center and the discrimination mechanism between putrescine and ornithine, overview [Polo 2012]; carbamoyl phosphate + putrescine -> phosphate + N-carbamoylputrescine (substrate binding structures, overview) [Shi 2012]
Inhibitors (-) in Enterococcus faecalis: 4-aminobutyrate [Stalon 1983]; arginine [Stalon 1983]; arsenate (competitive vs. carbamoylphosphate) [Stalon 1983]; diphosphate (competitive vs. carbamoylphosphate) [Stalon 1983]; glutamate [Stalon 1983]; guanidobutyrate [Stalon 1983]; norvaline [Stalon 1983]; Oxalurate [Stalon 1983]; phosphate (competitive vs. carbamoylphosphate) [Stalon 1983]; phosphate [Wargnies 1979]; spermidine [Wargnies 1979]; N-(phosphonoacetyl)-putrescine (i.e. PAPU, highly potent and selective inhibitor) [Llacer 2007]; phosphonoacetyl-L-aspartate [Llacer 2007]; phosphonoacetyl-L-ornithine [Llacer 2007]; N-(phosphonoacetyl)-putrescine (bisubstrate analogue inhibitor) [Polo 2012]
Ki in Enterococcus faecalis: 0.06 mM for diphosphate [Stalon 1983]; 4 mM for phosphate [Stalon 1983]; 12 mM for arsenate [Stalon 1983]; 2.5 mM for spermidine (vs. putrescine) [Wargnies 1979]; 4.5 mM for spermidine (vs. carbamoylphosphate) [Wargnies 1979]; 6 mM for phosphate (vs. carbamoylphosphate) [Wargnies 1979]; 8.5 mM for phosphate (vs. putrescine) [Wargnies 1979]; 13.5 mM for phosphate (vs. ornithine) [Wargnies 1979]; 0.00001 mM for N-(phosphonoacetyl)-putrescine (recombinant enzyme) [Llacer 2007]; 10 mM for N-(phosphonoacetyl)-putrescine [Llacer 2007]
KM in Enterococcus faecalis: 0.02 mM for putrescine (at pH 7.0) [Stalon 1983]; 0.17 mM for Carbamoyl phosphate (at pH 7.0) [Stalon 1983]; 4 mM for arsenate (arsenolytic cleavage) [Stalon 1983]; 10 mM for N-Carbamoylputrescine (arsenolytic cleavage) [Stalon 1983]; 0.029 mM for putrescine [Wargnies 1979]; 0.35 mM for spermine [Wargnies 1979]; 2.9 mM for 1,3-diaminopropane [Wargnies 1979]; 6.6 mM for 1,6-diaminohexane [Wargnies 1979]; 7.7 mM for cadaverine [Wargnies 1979]; 13 mM for ornithine [Wargnies 1979]; 19.7 mM for spermidine [Wargnies 1979]; 0.0023 mM for putrescine [Llacer 2007]; 0.058 mM for Carbamoyl phosphate [Llacer 2007]; 1.14 mM for putrescine (recombinant wild-type PTC, pH 8.5, 37°C) [Polo 2012]; 32.9 mM for putrescine (recombinant PTC mutant Y230V/G231S/L232M/Y233G, pH 8.5, 37°C) [Polo 2012]; in contrast to other trimeric carbamoyltransferases, PTCase binds both carbamoyl phosphate and putrescine with Hill coefficients at saturating concentrations of the other substrate of 1.53 and 1.80, respectively [Shi 2012]; 0.101 mM for Carbamoyl phosphate (pH and temperature not specified in the publication) [Shi 2012]; 0.136 mM for putrescine (pH and temperature not specified in the publication) [Shi 2012]
Specific activity in Enterococcus faecalis: 81 µmol/min/mg [Roon 1972]; 460 µmol/min/mg [Stalon 1983]; 508.3 µmol/min/mg [Wargnies 1979]; 460 µmol/min/mg (non-recombinant enzyme from Enterococcus faecalis) [Llacer 2007]; 597 µmol/min/mg (recombinant enzyme from Enterococcus faecalis) [Llacer 2007]; 1.13 µmol/min/mg (recombinant PTC mutant Y230V/G231S/L232M/Y233G, substrate putrescine, pH 8.5, 37°C) [Polo 2012]; 813 µmol/min/mg (recombinant wild-type PTC, substrate putrescine, pH 8.5, 37°C) [Polo 2012]
Function in Enterococcus faecalis: sequence 230YGLY233 is the putrescine signature sequence [Polo 2012]; physiological function (the enzyme generates carbamoyl phosphate for ATP production in the fermentative catabolism of agmatine) [Polo 2012]; the C-terminal helix is essential for both formation of the functional trimer and catalytic activity, since truncated PTCase without the C-terminal helix aggregates and has only 3% of native catalytic activity. Active site structure, overview [Shi 2012]
Variants in Enterococcus faecalis: confirmation of decreased stability of the trimer of PTC lacking the C-terminal helix by deleting this helix [Polo 2012]; R54G (site-directed mutagenesis, inactive mutant, not exhibiting any PTC or OTC activity) [Polo 2012]; Y230V/G231S/L232M/Y233G (engineering of the 230-loop of PTC, by replacing the sequence 230YGLY233 of the putrescine signature by its OTC counterpart VSMG, favors the use of ornithine and impairs that of putrescine) [Polo 2012]
Subunits in Enterococcus faecalis: trimer (3 * 40000, treatment with glutaraldehyde, SDS-PAGE) [Stalon 1983, Wargnies 1979]; trimer [Llacer 2007]; trimer (crystal strucutre) [Llacer 2007]; hexamer (two trimer structure) [Polo 2012]; presence or absence of supratrimeric oligomerization, structure comparison and analysis, overview [Polo 2012]; structure comparison, overview [Shi 2012]; trimer (PTCase also has a unique structural feature: a long C-terminal helix that interacts with the adjacent subunit to enhance intersubunit interactions in the molecular trimer. The C-terminal helix os essential for both formation of the functional trimer and catalytic activity, since truncated PTCase without the C-terminal helix aggregates and has only 3% of native catalytic activity) [Shi 2012]; homotrimer [Shi 2015]
Molecular weight in Enterococcus faecalis: 40000 Da (3 * 40000, treatment with glutaraldehyde, SDS-PAGE) [Stalon 1983, Wargnies 1979]; 140000 Da (gel filtration) [Wargnies 1979]; 40000 Da (gel filtration) [Llacer 2007]; 120300 Da (trimeric PTC, gel filtration) [Polo 2012]; 230000 Da (hexameric PTC, gel filtration) [Polo 2012]
pH optimum in Enterococcus faecalis: 6.7 (in potassium 3,3-dimethylglutarate) [Roon 1972]; 7 (in Tris-HCl) [Roon 1972]; 7-9 (at 10 mM putrescine and carbamoyl phosphate) [Stalon 1983]; 7.8 (at at 0.5 mM putrescine and carbamyol phosphate) [Stalon 1983]; 9 (at 0.5 mM putrescine) [Stalon 1983]; 7-9 [Wargnies 1979]; 9 [Wargnies 1979]; 7 (assay at) [Llacer 2007]; 8.5 (assay at) [Polo 2012]
pH range in Enterococcus faecalis: 5-9 [Roon 1972]
Temperature optimum in Enterococcus faecalis: 37 °C (assay at) [Llacer 2007, Polo 2012]
Thermal stability in Enterococcus faecalis: 55 °C (carbamoylphosphate, diphosphate, ornithine, 2,4-diaminobutyrate and norvaline protect against denaturation) [Wargnies 1979]
Storage in Enterococcus faecalis: -20°C, 2.5 mg/ml, 50 mM potassium phosphate, pH 7.5, 3 years, no loss of activity [Stalon 1983]
Crystal structure in Enterococcus faecalis: purified recombinant enzyme in presence of inhibitor N-(phosphonoacetyl)-putrescine, X-ray diffraction structure determination and analysis at 3.0 A resolution [Llacer 2007]; using the sparse-matrix sampling vapor-diffusion method. The addition of N-(phosphonoacetyl)-putrescine to the crystallization drop strongly improves the results of the crystallization [Llacer 2007]; purified full-length PTC or in complex with inhibitors N-(phosphonoacetyl)-putrescine or N-(phosphonoacetyl)-L-ornithine, and trunacted PTC in complex with N-(phosphonoacetyl)-L-ornithine, hanging drop vapor diffusion technique, mixing of 0.001 ml of 10 mg/ml protein in 50 mM Tris-HCl, pH 7.5 containing 0.43 mM ligand with 0.001 ml of crystallization solution composed of 125 mM (NH4)2SO4, 17% PEG 3350, 0.1 M Bis-Tris, pH 5.5, 21°C, X-ray diffraction structure determination and analysis at 2.5 A, 2.0 A, and 1.59 A resolution, respectively, modeling [Polo 2012]; purified His-tagged wild-type PTCase, from a solution containing 200 mM magnesium sulfate, 15-17% w/v PEG 3350, 100 mM Bis-tris, pH 5.5, soaking in mother liquor containing 25% v/v ethylene glycol for 1 min for cryoprotection, X-ray diffraction structure determination and analysis at 3.2 A resolution [Shi 2012]
Cloning in Enterococcus faecalis: expressed in Escherichia coli [Llacer 2007]; gene ef0732, gene cluster organization, DNA and amino acid sequence determination and analysis, overexpression of His-tagged enzyme in Escherichia coli [Llacer 2007]; PTC protomer structure, overview [Polo 2012]; gene agcB, expression as His-tagged protein in Escherichia coli strain BL21(DE3) [Shi 2012]
Purification in Enterococcus faecalis: ammonium sulfate, heat treatment, Sephadex G-100 [Roon 1972]; 65°C, ammonium sulfate, DEAE-Sephadex, Sephadex G-200 [Stalon 1983]; recombinant His-tagged enzyme from Escherichia coli by nickel affinity chromatography [Llacer 2007]; recombinant His-tagged protein from Escherichia coli strain BL21(DE3) by nickel affinity and anion exchange chromatography, and gel filtration [Shi 2012]
Names used in Enterococcus faecalis: PTC [Llacer 2007]; putrescine transcarbamylase [Llacer 2007, Polo 2012, Shi 2015]; PTCase [Shi 2012, Shi 2015]

Protein in Listeria monocytogenes: gene lmo0036 [Chen 2011]
Natural substrates and products in Listeria monocytogenes: carbamoyl phosphate + putrescine <=> phosphate + N-carbamoylputrescine [Chen 2011]; Lmo0036 is an ornithine carbamoyltransferase, EC 2.1.3.3, and also a putrescine carbamoyltransferase, catalysing reversible ornithine and putrescine carbamoyltransfer reactions [Chen 2011]
Specific activity in Listeria monocytogenes: 0.57 µmol/min/mg (anabolic reaction, pH 8.0, 37°C) [Chen 2011]; 35.6 µmol/min/mg (catabolic reaction, pH 5.0, 37°C) [Chen 2011]
Function in Listeria monocytogenes: malfunction (absence of this enzyme impairs the growth of Listeria under mild acidic conditions at pH 4.8 and reduced its survival in synthetic human gastric fluid at pH 2.5, corresponding to a loss in ammonia production) [Chen 2011]; metabolism (catabolic ornithine and putrescine carbamoyltransfer reactions constitute the second step of arginine deiminase and agmatine deiminase pathways. However, the equilibrium of in vitro carbamoyltransfer reactions is overwhelmingly towards the anabolic direction, suggesting that catabolic carbamoyltransferase is probably the limiting step of the pathways. lmo0036 is induced at the transcriptional level when Listeria monocytogenes is subjected to low-pH stress. Its expression product in Escherichia coli exhibits higher catabolic carbamoyltransfer activities under acidic conditions) [Chen 2011]; physiological function (Lmo0036 is responsible for acid tolerance at both sublethal and lethal pH levels and plays a possible role in Listeria virulence) [Chen 2011]
Variants in Listeria monocytogenes: construction of a lmo0036 knockout mutant by homologous recombination using for in-frame deletion of the whole length of lmo0036 [Chen 2011]
pH optimum in Listeria monocytogenes: 5 (catabolic reaction) [Chen 2011]; 8 (anabolic reaction) [Chen 2011]
pH range in Listeria monocytogenes: 3-6.5 (activity range, catabolic reaction) [Chen 2011]; 4-11 (activity range, anabolic reaction) [Chen 2011]
Temperature optimum in Listeria monocytogenes: 37 °C (assay at) [Chen 2011]
Cloning in Listeria monocytogenes: gene lmo0036, phylogenetic tree, quantitative real-time PCR expresion analysis at different acidic conditions, overview [Chen 2011]
Names used in Listeria monocytogenes: anabolic putrescine carbamoyltransferase [Chen 2011]; aPTC [Chen 2011]; catabolic putrescine carbamoyltransferase [Chen 2011]; cPTC [Chen 2011]; Lmo0036 [Chen 2011]; putrescine carbamoyltransferase [Chen 2011]

Protein in Lathyrus sativus: studied in [Srivenugopal 1981, Venugopal 1980]
Reaction and mechanism in Lathyrus sativus: carbamoyl phosphate + putrescine = phosphate + N-carbamoylputrescine (multifunctional enzyme that catalyzes the reactions of EC 2.1.3.3 ornithine carbamoyltransferase, EC 2.7.2.2 carbamate kinase and EC 3.5.3.12 agmatine deiminase, thus acting as putrescine synthase, converting agmatine and ornithine into putrescine and citrulline, respectively) [Srivenugopal 1981]
Substrates and products in Lathyrus sativus: arsenate + N-carbamoylputrescine -> ? [Srivenugopal 1981]; carbamoyl phosphate + putrescine -> phosphate + N-carbamoylputrescine [Venugopal 1980]
Source tissue in Lathyrus sativus: seedling [Srivenugopal 1981, Venugopal 1980]
Subunits in Lathyrus sativus: monomer (1 * 55000, SDS-PAGE) [Srivenugopal 1981]
Molecular weight in Lathyrus sativus: 55000 Da (1 * 55000, SDS-PAGE) [Srivenugopal 1981]; 56000 Da (gel filtration) [Srivenugopal 1981]
Stability in Lathyrus sativus: highly unstable even in the presence of glycerol, dithiothreitol and Mg2+, activity is stabilized in dilute solutions, less than 0.05 mg protein/ml for about 3-4 h at 37°C by 0.25 mg/ml bovine serum albumine [Srivenugopal 1981]
Storage in Lathyrus sativus: 4°C, 48 h, complete loss of activity [Srivenugopal 1981]
Purification in Lathyrus sativus: MnCl2, ammonium sulfate, putrescine-CH-Sepharose affinity column [Srivenugopal 1981]

Protein in Cucumis sativus: studied in [Prasad 1986]
Reaction and mechanism in Cucumis sativus: carbamoyl phosphate + putrescine = phosphate + N-carbamoylputrescine (multifunctional enzyme that catalyzes the reactions of EC 2.1.3.3 ornithine carbamoyltransferase, EC 2.7.2.2 carbamate kinase and EC 3.5.3.12 agmatine deiminase, thus acting as putrescine synthase, converting agmatine and ornithine into putrescine and citrulline, respectively) [Prasad 1986]
Source tissue in Cucumis sativus: seedling [Prasad 1986]
Subunits in Cucumis sativus: x * 150000, SDS-PAGE, nonreducing [Prasad 1986]; x * 15000 + x * 18000 + x * 44000, SDS-PAGE, in the presence of 2-mercaptoethanol [Prasad 1986]
Molecular weight in Cucumis sativus: 15000 Da (x * 15000 + x * 18000 + x * 44000, SDS-PAGE, in the presence of 2-mercaptoethanol) [Prasad 1986]; 18000 Da (x * 15000 + x * 18000 + x * 44000, SDS-PAGE, in the presence of 2-mercaptoethanol) [Prasad 1986]; 44000 Da (x * 15000 + x * 18000 + x * 44000, SDS-PAGE, in the presence of 2-mercaptoethanol) [Prasad 1986]; 150000 Da (x * 150000, SDS-PAGE, nonreducing) [Prasad 1986]

Protein in Enterococcus faecalis ATCC 700802: strain SD10, gene ef0732 [Llacer 2007]; ptcA (Q837U7) (gene agcB) [Shi 2012]
Natural substrates and products in Enterococcus faecalis ATCC 700802: carbamoyl phosphate + L-ornithine -> phosphate + N-carbamoyl-L-ornithine (low activity, reaction of EC 2.1.3.3) [Llacer 2007]; carbamoyl phosphate + putrescine -> phosphate + N-carbamoyl-putrescine [Llacer 2007]; the enzyme catalyzes the second of three steps of ATP synthesis from agmatine [Llacer 2007]; carbamoyl phosphate + putrescine -> phosphate + N-carbamoylputrescine [Shi 2012]
Substrates and products in Enterococcus faecalis ATCC 700802: carbamoyl phosphate + cadaverine -> phosphate + N-carbamoylcadaverine (only weak activity with cadaverine a substrate) [Llacer 2007]; carbamoyl phosphate + putrescine -> phosphate + N-carbamoylputrescine [Llacer 2007]; carbamoyl phosphate + putrescine -> phosphate + N-carbamoylputrescine (substrate binding structures, overview) [Shi 2012]

Protein in Enterococcus faecalis 10C1: studied in [Roon 1972]
Natural substrates and products in Enterococcus faecalis 10C1: carbamoyl phosphate + putrescine <=> phosphate + N-carbamoylputrescine (product: phosphorolysis of N-carbamoylputrescine is possibly the physological role of the enzyme) [Roon 1972]
Substrates and products in Enterococcus faecalis 10C1: arsenate + N-carbamoylputrescine => ? (carbamoyl arsenate as intermediate is not formed) [Roon 1972]; carbamoyl phosphate + putrescine <=> phosphate + N-carbamoylputrescine [Roon 1972]

Protein in Listeria monocytogenes 10403S: gene lmo0036 [Chen 2011]
Natural substrates and products in Listeria monocytogenes 10403S: carbamoyl phosphate + putrescine <=> phosphate + N-carbamoylputrescine [Chen 2011]; Lmo0036 is an ornithine carbamoyltransferase, EC 2.1.3.3, and also a putrescine carbamoyltransferase, catalysing reversible ornithine and putrescine carbamoyltransfer reactions [Chen 2011]

Protein in Pediococcus acidilactici: studied in [Stalon 1983]

References:
[Srivenugopal 1981] Srivenugopal, K.S.; Adiga, P.R. Enzymic conversion of agmatine to putrescine in Lathyrus sativus seedlings. Purification and properties of a multifunctional enzyme (putrescine synthase) (1981), J. Biol. Chem., 256, 9532-9541.
[Prasad 1986] Prasad, G.L.; Adiga, P.R. Purification and characterization of putrescine synthase from cucumber seedlings. A multifunctional enzyme involved in putrescine biosynthesis (1986), J. Biosci., 10, 373-391.
[Roon 1972] Roon, R.J.; Barker, H.A. Fermentation of agmatine in Streptococcus faecalis: occurence of putrescine transcarbamoylase (1972), J. Bacteriol., 109, 44-50.
[Stalon 1983] Stalon, V. Putrescine carbamoyltransferase (Streptococcus faecalis) (1983), Methods Enzymol., 94, 339343.
[Venugopal 1980] Venugopal, K.S.S.; Adiga, P.R. A simple procedure for purification of N-carbamoylputrescine: application to assays of putrescine transcarbamoylase and agmatine iminohydrolase activities (1980), Anal. Biochem., 104, 440-444.
[Wargnies 1979] Wargnies, B.; Lauwers, N.; Stalon, V. Structure and properties of the putrescine carbamoyltransferase of Streptococcus faecalis (1979), Eur. J. Biochem., 101, 143-12.
[Llacer 2007] Llacer, J.L.; Polo, L.M.; Tavarez, S.; Alarcon, B.; Hilario, R.; Rubio, V. The gene cluster for agmatine catabolism of Enterococcus faecalis: study of recombinant putrescine transcarbamylase and agmatine deiminase and a snapshot of agmatine deiminase catalyzing its reaction (2007), J. Bacteriol., 189, 1254-1265.
[Chen 2011] Chen, J.; Cheng, C.; Xia, Y.; Zhao, H.; Fang, C.; Shan, Y.; Wu, B.; Fang, W. Lmo0036, an ornithine and putrescine carbamoyltransferase in Listeria monocytogenes, participates in arginine deiminase and agmatine deiminase pathways and mediates acid tolerance (2011), Microbiology, 157, 3150-3161.
[Polo 2012] Polo, L.M.; Gil-Ortiz, F.; Cantin, A.; Rubio, V. New insight into the transcarbamylase family: the structure of putrescine transcarbamylase, a key catalyst for fermentative utilization of agmatine (2012), PLoS ONE, 7, e31528.
[Shi 2012] Shi, D.; Yu, X.; Zhao, G.; Ho, J.; Lu, S.; Allewell, N.M.; Tuchman, M. Crystal structure and biochemical properties of putrescine carbamoyltransferase from Enterococcus faecalis: assembly, active site, and allosteric regulation (2012), Proteins, 80, 1436-1447.
[Shi 2015] Shi, D.; Allewell, N.M.; Tuchman, M. From genome to structure and back again a family portrait of the transcarbamylases (2015), Int. J. Mol. Sci., 16, 18836-18864 .